# IL10RB
Organism: Homo sapiens
Identifier: Q08334
Protein name: Interleukin-10 receptor subunit beta

Regulation collected from pathway and interaction resources:
- IL10 (Interleukin-10) activates IL10RB [CellCall, CellTalkDB, DIP, DLRP, Fantom5, Guide2Pharma, HINT, HPMR, HPRD, Lit-BM-17, Ramilowski2015, SIGNOR, STRING, SignaLink3, UniProt, Wang, connectomeDB2020, iTALK, scConnect; PMID 12974481, 20462497, 9312047, 11485736, 12513909, 33737461, 10347215, 11035029, 17208301, 23331499]
- IL22 (Interleukin-22) activates IL10RB [CellCall, CellTalkDB, Fantom5, Guide2Pharma, HINT, HPRD, Lit-BM-17, Ramilowski2015, SIGNOR, SPIKE, STRING, SignaLink3, UniProt, Wang, connectomeDB2020, iTALK, scConnect; PMID 10875937, 29608910, 12513909, 20462497, 15120653, 17208301, 18509351, 23331499]
- IFNL3 (Interferon lambda-3) activates IL10RB [CellCall, CellTalkDB, Fantom5, Guide2Pharma, HINT, HPMR, HPRD, Ramilowski2015, SIGNOR, SignaLink3, UniProt, Wang, connectomeDB2020, iTALK, scConnect; PMID 12974481, 12469119, 28329704, 12, 17208301, 23331499]
- IFNL2 (Interferon lambda-2) activates IL10RB [CellCall, CellTalkDB, Fantom5, Guide2Pharma, HPMR, HPRD, Ramilowski2015, SIGNOR, SignaLink3, UniProt, Wang, connectomeDB2020, iTALK, scConnect; PMID 12974481, 12469119, 12, 17208301, 23331499]
- IFNL1 (Interferon lambda-1) activates IL10RB [CellCall, CellTalkDB, Fantom5, Guide2Pharma, HPMR, Ramilowski2015, SIGNOR, STRING, SignaLink3, UniProt, Wang, connectomeDB2020, iTALK, scConnect; PMID 12974481, 12469119, 17208301, 23331499]
- IL26 (Interleukin-26) activates IL10RB [CellTalkDB, SIGNOR, SignaLink3, UniProt; PMID 14764663, 17208301, 23106140, 23331499]
- IFNL4 (Interferon lambda-4) acts on IL10RB [connectomeDB2020; PMID 26134097]
- IL24 (Interleukin-24) acts on IL10RB [CellCall, CellTalkDB, UniProt; PMID 20061404]
- UCN2 (Urocortin-2) acts on IL10RB [CellTalkDB, Cellinker, Fantom5, HPRD, Ramilowski2015, connectomeDB2020, iTALK; PMID 11416224]
- UCN3 (Urocortin-3) acts on IL10RB [CellTalkDB, Cellinker, Fantom5, HPRD, Ramilowski2015, connectomeDB2020, iTALK; PMID 11416224]
- Signalling regulators without a cited paper, each inhibits IL10RB: CBL, CBLB, CBLC, PTPN6, SOCS1, SOCS2, SOCS3, SOCS4, SOCS5, SOCS7 [Wang]
- FOXP3 (Forkhead box protein P3) regulates transcription of IL10RB [HTRIdb; PMID 20554955]
- Binding partners, no direction known: IL22RA1 [HPMR, Wang; PMID 11035029]

Intercellular roles and location: adhesion, cell adhesion, cell surface, extracellular, intracellular, plasma membrane, plasma membrane transmembrane, receptor, transmembrane
SignaLink pathways: JAK/STAT